Pathway: glycerophospholipid metabolism
Organism: Tolumonas auensis (strain DSM 9187 / NBRC 110442 / TA 4)

Class: Membrane lipid metabolism

Member: Glycerol-3-phosphate dehydrogenase [NAD(P)+], gene gpsA (Tola_0509), UniProt C4LA09, EC 1.1.1.94
  dihydroxyacetone phosphate + NADH + H(+) => sn-glycerol 3-phosphate + NAD(+) [RHEA:11092]
  dihydroxyacetone phosphate + NADPH + H(+) => sn-glycerol 3-phosphate + NADP(+) [RHEA:11096]
  Location: Cytoplasm
  Evidence for the pathway: by sequence model
